Reaction: NADP(+) (MNXM5) + dehydroabietadienol (MNXM738350) = levopimaradienal (MNXM734867) + NADPH (MNXM738702)
Not balanced or not checked.

The same reaction in each source database:
- ModelSEED: NADP + H+ + dehydroabietadienol = NADPH + levopimaradienal

Names: alcohol dehydrogenase [NAD(P)+]; ALCOHOL-DEHYDROGENASE-NADP+-RXN.c.metaexp.CPD-8707_CPD-8722_NADP_NADPH; alcohol dehydrogenase [NAD(P)]; alcohol:NAD(P)+ oxidoreductase; aldehyde reductase (NADPH/NADH); retinal reductase; alcohol dehydrogenase [NAD(P)(+)]
EC numbers: 1.1.1.71 (alcohol dehydrogenase [NAD(P)(+)])
Source identifiers: ModelSEED rxn36260
MetaNetX MNXR181586
